Indoleamine 2,3-dioxygenase and tumor-induced tolerance
Indoleamine 2,3-dioxygenase and tumor-induced tolerance. David H. Munn, et al. J Clin Invest. 2007 May 1;117(5):1147-1154. PMC1857253, F1

(A) IDO catalyzes the initial and rate-limiting step in the degradation of tryptophan along the kynurenine pathway. Tryptophan metabolites have been shown to have immunomodulatory activity, alone or in combination with the GCN2 signaling pathway. (B) IDO enzymatic activity results in the local depletion of tryptophan and a local increase in the concentration of downstream metabolites. The decrease in tryptophan can cause a rise in the level of uncharged transfer RNA (tRNA) in neighboring T cells, resulting in activation of the amino acid–sensitive GCN2 stress-kinase pathway. In turn, GCN2 signaling can cause cell cycle arrest and anergy induction in responding T cells. The local increase in tryptophan metabolites can cause cell cycle arrest, apoptosis, and (in conjunction with GCN2 signaling) differentiation of new Tregs from uncommitted CD4+ T cells.

Text mining of the figure suggests these Homo sapiens genes: EIF2AK4, IDO1
